Reaction: 1-20:5(5Z,8Z,11Z,14Z,17Z)-2-lysophosphatidylcholine (MNXM1091654) + Triacylglycerol (16:0/16:0/18:2(9Z,12Z)) (MNXM1094174) = Phosphatidylcholine(20:5(5Z,8Z,11Z,14Z,17Z)/18:2(9Z,12Z)) (MNXM1093799) + 1,2-dihexadecanoyl-sn-glycerol (MNXM3132)
Not balanced or not checked.
Compounds:
- 1-20:5(5Z,8Z,11Z,14Z,17Z)-2-lysophosphatidylcholine (MNXM1091654; biggM:1agpc205)
- Triacylglycerol (16:0/16:0/18:2(9Z,12Z)) (MNXM1094174; biggM:tag160160182n6)
- Phosphatidylcholine(20:5(5Z,8Z,11Z,14Z,17Z)/18:2(9Z,12Z)) (MNXM1093799; biggM:pc205n3182n6)
- 1,2-dihexadecanoyl-sn-glycerol (MNXM3132; chebi:82929), C35H68O5, charge 0, SMILES CCCCCCCCCCCCCCCC(=O)OC[C@H](CO)OC(=O)CCCCCCCCCCCCCCC

The same reaction in each source database:
- BiGG: 1-20:5(5Z,8Z,11Z,14Z,17Z)-2-lysophosphatidylcholine + Triacylglycerol (16:0/16:0/18:2(9Z,12Z)) = 1,2-Diacyl-sn-glycerol (dihexadecanoyl, n-C16:0) + Phosphatidylcholine(20:5(5Z,8Z,11Z,14Z,17Z)/18:2(9Z,12Z))

Names: Phospholipid: diacylglycerol acyltransferase (16:0/16:0/18:2(9Z,12Z))

Source identifiers: BiGG PLDAGAT_PALM_PALM_LNA_PC_7_c
MetaNetX MNXR162066
